# NorR regulon

Organism: Comamonas testosteroni KF-1
Source: RegPrecise 3
Regulator type: Transcription factor
Regulation mode: activator (repressor)
Size: 2 genes in 2 operons
Method: comparative genomics reconstruction; positions are relative to the first gene's start codon

Regulated operons:
- norR. Sites: ATGCGTCAATATGACATTG at -56 (score 4.1); TGCTGTCTTTTTGACACCT at -31 (score 3.9); CGCTGTCGTTATGACAACT at -10 (score 4.1). Genes: norR (CtesDRAFT_3303): anaerobic nitric oxide reductase transcription regulator, Fis family.
- hmp. Sites: AGTTGTCATAACGACAGCG at -168 (score 4.1); AGGTGTCAAAAAGACAGCA at -147 (score 3.9); CAATGTCATATTGACGCAT at -122 (score 4.1). Genes: hmp (CtesDRAFT_3302): Flavohemoprotein (Hemoglobin-like protein) (Flavohemoglobin) (Nitric oxide dioxygenase) (EC 1.14.12.17).

Biological process: Nitrosative stress response
Effector: Nitric oxide
Regulator family: Fis
Regulator locus tag: CtesDRAFT_3303
Regulog: NorR - Comamonadaceae
